Reaction: Prostaglandin H2 <-> Prostaglandin D2 (SABIO-RK)

Homo sapiens: prostaglandin-D synthase (EC 5.3.99.2), HPGDS (O60760). Source: Structure and chromosomal localization of human and mouse genes for hematopoietic prostaglandin D synthase. Conservation of the ancestral genomic structure of sigma-class glutathione S-transferase (PMID 10824118).
  Prostaglandin H2 => Prostaglandin D2; tissue placenta; cofactor Reduced glutathione; recombinant; pH 7.5, 25 °C; Km(Prostaglandin H2) 0.0002 M, specific enz. activity 0.0005 mol s^-1 g^-1, Km(Reduced glutathione) 0.0002 M
Homo sapiens: prostaglandin-D synthase (EC 5.3.99.2), HPGDS (O60760). Source: Mechanism of metal activation of human hematopoietic prostaglandin D synthase (PMID 12627223).
  Prostaglandin H2 => Prostaglandin D2; cofactor Reduced glutathione; recombinant; pH 8; concentration(Reduced glutathione) 0 to 0.002 M, concentration(Prostaglandin H2) 4e-05 M, Km(Reduced glutathione) 0.0006 M
  Prostaglandin H2 => Prostaglandin D2; cofactor Reduced glutathione, Ca2+; recombinant; pH 8; Km(Reduced glutathione) 0.00059 M, concentration(Reduced glutathione) 0 to 0.002 M, concentration(Ca2+) 0.002 M, concentration(Prostaglandin H2) 4e-05 M
  Prostaglandin H2 => Prostaglandin D2; cofactor Mg2+, Reduced glutathione; recombinant; pH 8; Km(Reduced glutathione) 0.00014 M, concentration(Prostaglandin H2) 4e-05 M, concentration(Reduced glutathione) 0 to 0.002 M, concentration(Mg2+) 0.002 M
  Prostaglandin H2 => Prostaglandin D2; cofactor Mg2+, Reduced glutathione; recombinant; pH 8; concentration(Prostaglandin H2) 0 to 0.0004 M, concentration(Reduced glutathione) 0.002 M, Km(Prostaglandin H2) 0.00093 M, concentration(Mg2+) 0.002 M
  Prostaglandin H2 => Prostaglandin D2; cofactor Ca2+, Reduced glutathione; recombinant; pH 8; concentration(Ca2+) 0.002 M, concentration(Reduced glutathione) 0.002 M, Km(Prostaglandin H2) 0.00033 M, concentration(Prostaglandin H2) 0 to 0.0002 M
  Prostaglandin H2 => Prostaglandin D2; cofactor Reduced glutathione; recombinant; pH 8; concentration(Prostaglandin H2) 0 to 0.0004 M, Km(Prostaglandin H2) 0.00046 M, concentration(Reduced glutathione) 0.002 M
Homo sapiens: prostaglandin-D synthase (EC 5.3.99.2), HPGDS (O60760). Source: First determination of the inhibitor complex structure of human hematopoietic prostaglandin D synthase (PMID 15113825).
  Prostaglandin H2 => Prostaglandin D2; inhibited by 2-(2'-Benzothiazolyl)-5-styryl-3-(4'-phthalhydrazidyl)tetrazolium chloride; cofactor Ethylenediaminetetraacetic acid
  Prostaglandin H2 => Prostaglandin D2; inhibited by 2-(2'-Benzothiazolyl)-5-styryl-3-(4'-phthalhydrazidyl)tetrazolium chloride; cofactor Mg2+
Homo sapiens: prostaglandin-D synthase (EC 5.3.99.2), PTGDS (P41222). Source: Biochemical, functional, and pharmacological characterization of AT-56, an orally active and selective inhibitor of lipocalin-type prostaglandin D synthase (PMID 19131342).
  Prostaglandin H2 => Prostaglandin D2; tissue cerebrospinal fluid; inhibited by 4-Dibenzo[a,d]cyclohepten-5-ylidene-1-[4-(2H-tetrazol-5-yl)-butyl]-piperidine; cofactor Reduced glutathione
Homo sapiens: prostaglandin-D synthase (EC 5.3.99.2), PTGDS (P41222). Source: Identification of beta-trace as prostaglandin D synthase (PMID 8093029).
  Prostaglandin H2 => Prostaglandin D2; tissue cerebrospinal fluid; pH 10; concentration(Prostaglandin H2) 0 to 4e-05 M, Vmax 1.667e-05 mol s^-1 g^-1, Km(Prostaglandin H2) 4e-06 M
Homo sapiens: prostaglandin-E synthase (EC 5.3.99.3), PTGES (O14684). Source: Understanding microscopic binding of human microsomal prostaglandin E synthase-1 (mPGES-1) trimer with substrate PGH2 and cofactor GSH: insights from computational alanine scanning and site-directed mutagenesis (PMID 20369883).
  Prostaglandin H2 => Prostaglandin D2; tissue placenta; cofactor Reduced glutathione; rate law Michaelis-Menten; recombinant; pH 7.2, 22 °C; concentration(Prostaglandin H2) 1.5e-05 to 0.0005 M, concentration(Reduced glutathione) 0.0025 M, concentration(unknown compound) 0.0008 to 0.0024 mg/ml, Km(Prostaglandin H2) 0.0002155 M
  Prostaglandin H2 => Prostaglandin D2; tissue placenta; cofactor Reduced glutathione
Homo sapiens: prostaglandin-I synthase (EC 5.3.99.4), PTGIS (Q16647). Source: Characterization of heme environment and mechanism of peroxide bond cleavage in human prostacyclin synthase (PMID 16406803).
  Prostaglandin H2 => Prostaglandin D2; tissue aorta; cofactor Heme
  values for mutant 2C5/delta(1-17)PGIS, C-terminally His-tagged, pH 7.4, 23.0 °C: Km(Prostaglandin H2) 1.33e-05 M
Mus musculus: prostaglandin-D synthase (EC 5.3.99.2), Ptgds (O09114). Source: Biochemical, functional, and pharmacological characterization of AT-56, an orally active and selective inhibitor of lipocalin-type prostaglandin D synthase (PMID 19131342).
  Prostaglandin H2 => Prostaglandin D2; inhibited by 4-Dibenzo[a,d]cyclohepten-5-ylidene-1-[4-(2H-tetrazol-5-yl)-butyl]-piperidine; cofactor Reduced glutathione; concentration(Prostaglandin H2) 1e-05 M, concentration(Reduced glutathione) 0.001 M, concentration(4-Dibenzo[a,d]cyclohepten-5-ylidene-1-[4-(2H-tetrazol-5-yl)-butyl]-piperidine) 0 to 0.00025 M, Ki(4-Dibenzo[a,d]cyclohepten-5-ylidene-1-[4-(2H-tetrazol-5-yl)-butyl]-piperidine) 7.5e-05 M, IC50(4-Dibenzo[a,d]cyclohepten-5-ylidene-1-[4-(2H-tetrazol-5-yl)-butyl]-piperidine) 9.5e-05 M
  Prostaglandin H2 => Prostaglandin D2; cofactor Reduced glutathione; concentration(Prostaglandin H2) 1e-05 M, Km(Prostaglandin H2) 1.4e-05 M, concentration(Reduced glutathione) 0.001 M
Mus musculus: prostaglandin-D synthase (EC 5.3.99.2), Ptgds (O09114). Source: Structural basis of the catalytic mechanism operating in open-closed conformers of lipocalin type prostaglandin D synthase (PMID 19546224).
  Prostaglandin H2 => Prostaglandin D2; tissue brain; recombinant; pH 8, 25 °C; Vmax 9e-05 to 9.833e-05 ± 3.333e-06 mol s^-1 g^-1, Km(Prostaglandin H2) 8e-07 ± 1e-07 M, concentration(Prostaglandin H2) 0 to 8e-05 M
  Prostaglandin H2 => Prostaglandin D2; tissue brain; inhibited by 9,11-Epoxymethano-prostaglandin H2; rate law Competitive inhibition; recombinant; pH 8, 25 °C; concentration(9,11-Epoxymethano-prostaglandin H2) 4e-05 to 0.00016 M, Ki(Prostaglandin H2) 3e-05 M, concentration(Prostaglandin H2) 2.5e-06 to 4e-05 M
  Prostaglandin H2 => Prostaglandin D2; tissue brain; inhibited by 9,11-Dideoxy-9alpha,11alpha-methanoepoxy prostaglandin F2alpha; rate law Competitive inhibition; recombinant; pH 8, 25 °C; concentration(Prostaglandin H2) 2.5e-06 to 4e-05 M, concentration(9,11-Dideoxy-9alpha,11alpha-methanoepoxy prostaglandin F2alpha) 4e-05 to 0.00016 M, Ki(Prostaglandin H2) 3.6e-05 M
  Prostaglandin H2 => Prostaglandin D2; tissue brain; concentration(Prostaglandin H2) 0 to 8e-05 M, Km(Prostaglandin H2) 1.3e-06 ± 5e-07 M, Vmax 6e-05 ± 3.333e-06 mol s^-1 g^-1
  Prostaglandin H2 => Prostaglandin D2; tissue brain; Km(Prostaglandin H2) 1.6e-06 ± 5e-07 M, concentration(Prostaglandin H2) 0 to 8e-05 M, Vmax 8e-05 ± 5e-06 mol s^-1 g^-1
  Prostaglandin H2 => Prostaglandin D2; tissue brain; Km(Prostaglandin H2) 1.4e-06 ± 4e-07 M, concentration(Prostaglandin H2) 0 to 8e-05 M, Vmax 8.5e-05 ± 3.333e-06 mol s^-1 g^-1
  Prostaglandin H2 => Prostaglandin D2; tissue brain; Vmax 7.333e-05 ± 1.667e-06 mol s^-1 g^-1, Km(Prostaglandin H2) 1.4e-06 ± 1e-07 M, concentration(Prostaglandin H2) 0 to 8e-05 M
  Prostaglandin H2 => Prostaglandin D2; tissue brain; Vmax 8.167e-05 ± 1.667e-06 mol s^-1 g^-1, concentration(Prostaglandin H2) 0 to 8e-05 M, Km(Prostaglandin H2) 8e-07 ± 1e-07 M
  Prostaglandin H2 => Prostaglandin D2; tissue brain; Vmax 3.833e-05 ± 1.667e-06 mol s^-1 g^-1, Km(Prostaglandin H2) 5e-07 ± 2e-07 M, concentration(Prostaglandin H2) 0 to 8e-05 M
  Prostaglandin H2 => Prostaglandin D2; tissue brain; Vmax 4.667e-05 ± 1.5e-05 mol s^-1 g^-1, concentration(Prostaglandin H2) 0 to 8e-05 M, Km(Prostaglandin H2) 2.8e-06 ± 9e-07 M
  Prostaglandin H2 => Prostaglandin D2; tissue brain; Km(Prostaglandin H2) 1.5e-06 ± 4e-07 M, Vmax 7.833e-05 ± 3.333e-06 mol s^-1 g^-1, concentration(Prostaglandin H2) 0 to 8e-05 M
  Prostaglandin H2 => Prostaglandin D2; tissue brain; Km(Prostaglandin H2) 2.1e-06 ± 6e-07 M, Vmax 2.667e-05 ± 1.667e-06 mol s^-1 g^-1, concentration(Prostaglandin H2) 0 to 8e-05 M
  Prostaglandin H2 => Prostaglandin D2; tissue brain; Vmax 2.5e-05 ± 1.667e-06 mol s^-1 g^-1, concentration(Prostaglandin H2) 0 to 8e-05 M, Km(Prostaglandin H2) 1.2e-06 ± 3e-07 M
  Prostaglandin H2 => Prostaglandin D2; tissue brain; concentration(Prostaglandin H2) 0 to 8e-05 M, Vmax 2.167e-05 ± 0 mol s^-1 g^-1, Km(Prostaglandin H2) 2.1e-06 ± 2e-07 M
  Prostaglandin H2 => Prostaglandin D2; tissue brain; Km(Prostaglandin H2) 1.2e-06 ± 1e-07 M, concentration(Prostaglandin H2) 0 to 8e-05 M, Vmax 8.333e-06 ± 0 mol s^-1 g^-1
Mus musculus: prostaglandin-D synthase (EC 5.3.99.2), Hpgds (Q9JHF7). Source: Structure and chromosomal localization of human and mouse genes for hematopoietic prostaglandin D synthase. Conservation of the ancestral genomic structure of sigma-class glutathione S-transferase (PMID 10824118).
  Prostaglandin H2 => Prostaglandin D2; tissue oviduct; cofactor Reduced glutathione; recombinant; pH 8, 25 °C; Km(Reduced glutathione) 0.0003 M, specific enz. activity 0.0004667 mol s^-1 g^-1, Km(Prostaglandin H2) 0.0002 M
Rattus norvegicus: prostaglandin-D synthase (EC 5.3.99.2).
  Prostaglandin H2 => Prostaglandin D2; pH 8, 25 °C; concentration(Prostaglandin H2) 0 to 0.0001 M, Km(Prostaglandin H2) 0.0002 M, specific enz. activity 1.75e-06 ± 1.667e-07 mol s^-1 g^-1, concentration(Reduced glutathione) 0 to 0.001 M, Km(Reduced glutathione) 0.0003 M
  Prostaglandin H2 => Prostaglandin D2; recombinant; pH 8; concentration(Reduced glutathione) 0.0001 to 0.01 M, concentration(Prostaglandin H2) 4e-05 M, Km(Reduced glutathione) 0.0001 M, kcat 31.07 s^-1
Rattus norvegicus: prostaglandin-D synthase (EC 5.3.99.2), Hpgds (O35543). Source: Structural basis of hematopoietic prostaglandin D synthase activity elucidated by site-directed mutagenesis (PMID 10871602).
  Prostaglandin H2 => Prostaglandin D2; cofactor Reduced glutathione; concentration(Prostaglandin H2) 4e-05 M, concentration(Reduced glutathione) 0.0001 to 0.01 M, kcat 3.42 s^-1, Km(Reduced glutathione) 0.00018 M
  Prostaglandin H2 => Prostaglandin D2; cofactor Reduced glutathione; concentration(Prostaglandin H2) 4e-05 M, kcat 29.5 s^-1, concentration(Reduced glutathione) 0.0001 to 0.01 M, Km(Reduced glutathione) 8e-05 M
  Prostaglandin H2 => Prostaglandin D2; cofactor Reduced glutathione; concentration(Reduced glutathione) 0.0001 to 0.01 M, kcat 8.4 s^-1, concentration(Prostaglandin H2) 4e-05 M, Km(Reduced glutathione) 5e-05 M
  Prostaglandin H2 => Prostaglandin D2; cofactor Reduced glutathione; recombinant; pH 8; concentration(Prostaglandin H2) 0.0001 to 0.01 M, concentration(Reduced glutathione) 0.001 M, kcat 21.7 s^-1, Km(Prostaglandin H2) 0.0005 M
  Prostaglandin H2 => Prostaglandin D2; cofactor Reduced glutathione; concentration(Prostaglandin H2) 0.0001 to 0.01 M, concentration(Reduced glutathione) 0.001 M, Km(Prostaglandin H2) 0.00055 M, kcat 15.55 s^-1
Rattus norvegicus: prostaglandin-D synthase (EC 5.3.99.2), Hpgds (O35543). Source: Biochemical and immunological characterization of rat spleen prostaglandin D synthetase (PMID 3102495).
  Prostaglandin H2 => Prostaglandin D2; tissue spleen; cofactor Reduced glutathione; pH 8, 25 °C; Km(Reduced glutathione) 0.0003 M, Km(Prostaglandin H2) 0.0002 M, kcat 20.83 s^-1, concentration(Reduced glutathione) 0 to 0.001 M, concentration(Prostaglandin H2) 0 to 8e-05 M
  Prostaglandin H2 => Prostaglandin D2; tissue spleen; inhibited by 1-Chloro-2,4-dinitrobenzene; cofactor Reduced glutathione; concentration(1-Chloro-2,4-dinitrobenzene) 0 to 0.01 M, concentration(Prostaglandin H2) 4e-05 M, concentration(Reduced glutathione) 0.001 M, IC50(1-Chloro-2,4-dinitrobenzene) 0.005 M
  Prostaglandin H2 => Prostaglandin D2; tissue spleen; inhibited by Bilirubin; cofactor Reduced glutathione; concentration(Reduced glutathione) 0.001 M, concentration(Bilirubin) 0 to 0.01 M, concentration(Prostaglandin H2) 4e-05 M, IC50(Bilirubin) 0.00015 M
  Prostaglandin H2 => Prostaglandin D2; tissue spleen; inhibited by Indocyanine green; cofactor Reduced glutathione; concentration(Indocyanine green) 0 to 0.01 M, concentration(Prostaglandin H2) 4e-05 M, IC50(Indocyanine green) 2e-06 M, concentration(Reduced glutathione) 0.001 M
Rattus norvegicus: prostaglandin-D synthase (EC 5.3.99.2), Ptgds (P22057). Source: Purification and characterization of rat brain prostaglandin D synthetase (PMID 3930495).
  Prostaglandin H2 => Prostaglandin D2; tissue brain; rate law Michaelis-Menten; pH 9.5, 25 °C; concentration(Prostaglandin H2) 0 to 8e-05 M, Km(Prostaglandin H2) 1.4e-05 M, kcat 2.833 s^-1, concentration(unknown compound) 0.001 mg/ml